RAB12: pathway-derived functional interactions
Reactome functional interaction network. Organism: Homo sapiens.

- RAB12 is acted on by [catalysis] DENND3.
- RAB12 is functionally linked, without direction, to [same complex] CHM, CHML, GDI1, GDI2.